EC 1.1.99.B9: (S)-2-hydroxycarboxylate dehydrogenase (BRENDA)
Reaction: a (S)-2-hydroxycarboxylate + acceptor = a 2-oxocarboxylate + reduced acceptor
Class: Oxidoreductases > Acting on the CH-OH group of donors > With unknown physiological acceptors
MetaCyc pathways: mandelate degradation I
KEGG pathways: Aminobenzoate degradation; Microbial metabolism in diverse environments

Xue, Y.; Zhang, Y.; Wang, W.; Wang, Y.; Liu, Z.; Zou, S.; Zheng, Y.; Shen, Y. Highly enantioselective oxidation of alpha-hydroxyacids bearing a substituent with an aryl group: Co-production of optically active alpha-hydroxyacids and alpha-ketoacids (2013), Biores. Technol., 132, 391-394.
Organisms: Sinorhizobium sp., Sinorhizobium sp. ZJB1101
Substrates and products: (2S)-(2-chlorophenyl)(hydroxy)acetic acid + acceptor -> (2-chlorophenyl)(oxo)acetic acid + reduced acceptor [Sinorhizobium sp., Sinorhizobium sp. ZJB1101]; (2S)-(2-fluorophenyl)(hydroxy)acetic acid + acceptor -> (2-fluorophenyl)(oxo)acetic acid + reduced acceptor [Sinorhizobium sp., Sinorhizobium sp. ZJB1101]; (2S)-(3-chlorophenyl)(hydroxy)acetic acid + acceptor -> (3-chlorophenyl)(oxo)acetic acid + reduced acceptor [Sinorhizobium sp., Sinorhizobium sp. ZJB1101]; (2S)-(4-bromophenyl)(hydroxy)acetic acid + acceptor -> (4-bromophenyl)(oxo)acetic acid + reduced acceptor [Sinorhizobium sp., Sinorhizobium sp. ZJB1101]; (2S)-(4-chlorophenyl)(hydroxy)acetic acid + acceptor -> (4-chlorophenyl)(oxo)acetic acid + reduced acceptor [Sinorhizobium sp.]; (2S)-(4-fluorophenyl)(hydroxy)acetic acid + acceptor -> (4-fluorophenyl)(oxo)acetic acid + reduced acceptor [Sinorhizobium sp.]; (2S)-hydroxy(2,4-difluorophenyl)acetic acid + acceptor -> (2,4-difluorophenyl)(oxo)acetic acid + reduced acceptor [Sinorhizobium sp.]; (2S)-hydroxy(3,5-difluorophenyl)acetic acid + acceptor -> (3,5-difluorophenyl)(oxo)acetic acid + reduced acceptor [Sinorhizobium sp.]; (2S)-hydroxy(4-hydroxyphenyl)acetic acid + acceptor -> (4-hydroxyphenyl)(oxo)acetic acid + reduced acceptor [Sinorhizobium sp.]; (2S)-hydroxy(4-methylphenyl)acetic acid + acceptor -> (4-methylphenyl)(oxo)acetic acid + reduced acceptor [Sinorhizobium sp.]; (2S)-hydroxy(phenyl)acetic acid + acceptor -> oxo(phenyl)acetic acid + reduced acceptor [Sinorhizobium sp.]; (2S)-hydroxy-3-phenylpropanoic acid + acceptor -> 2-oxo-3-phenylpropanoic acid + reduced acceptor [Sinorhizobium sp.]; enzyme is a stereoselective 2-hydroxyacid dehydrogenase (2-HADH) that can catalyze asymmetric oxidation of mandelic acid and 2-chloromandelic acid into corresponding 2-ketoacids and (R)-isomers with high activity and enantioselectivity, while no consecutive oxidation of 2-ketoacids is observed [Sinorhizobium sp., Sinorhizobium sp. ZJB1101]
KM: 3.6 mM for (2S)-(4-bromophenyl)(hydroxy)acetic acid (pH 8.0, 30°C) [Sinorhizobium sp.]; 3.7 mM for (2S)-(4-chlorophenyl)(hydroxy)acetic acid (pH 8.0, 30°C) [Sinorhizobium sp.]; 4.9 mM for (2S)-(3-chlorophenyl)(hydroxy)acetic acid (pH 8.0, 30°C) [Sinorhizobium sp.]; 8.6 mM for (2S)-hydroxy(3,5-difluorophenyl)acetic acid (pH 8.0, 30°C) [Sinorhizobium sp.]; 11.5 mM for (2S)-(2-fluorophenyl)(hydroxy)acetic acid (pH 8.0, 30°C) [Sinorhizobium sp.]; 15.2 mM for (2S)-hydroxy(2,4-difluorophenyl)acetic acid (pH 8.0, 30°C) [Sinorhizobium sp.]; 64.9 mM for (2S)-hydroxy(phenyl)acetic acid (pH 8.0, 30°C) [Sinorhizobium sp.]; 65.6 mM for (2S)-hydroxy(4-methylphenyl)acetic acid (pH 8.0, 30°C) [Sinorhizobium sp.]; 66.5 mM for (2S)-(4-fluorophenyl)(hydroxy)acetic acid (pH 8.0, 30°C) [Sinorhizobium sp.]; 68.5 mM for (2S)-hydroxy-3-phenylpropanoic acid (pH 8.0, 30°C) [Sinorhizobium sp.]; 73.5 mM for (2S)-hydroxy(4-hydroxyphenyl)acetic acid (pH 8.0, 30°C) [Sinorhizobium sp.]; 81.2 mM for (2S)-(2-chlorophenyl)(hydroxy)acetic acid (pH 8.0, 30°C) [Sinorhizobium sp.]

Xue, Y.; Zheng, Y.; Zhang, Y.; Sun, J.; Liu, Z.; Shen, Y. One-pot, single-step deracemization of 2-hydroxyacids by tandem biocatalytic oxidation and reduction (2013), Chem. Commun. (Camb.), 49, 10706-10708.
Organisms: Pseudomonas aeruginosa, Pseudomonas aeruginosa CCTCC M2011394
Cofactors: FMN [Pseudomonas aeruginosa]
Application: synthesis (coupling of asymmetric oxidation of racemic 2-hydroxyacids with the opposite stereoselective reduction of 2-ketoacids for the stereoselective oxidoreductive deracemization to (R)-2-hydroxyacids, using a one-pot biocatalysis by resting cells of Saccharomyces cerevisiae strain ZJB5074 and Pseudomonas aeruginosa CCTCC M 2011394. Substituted racemic hydroxy(phenyl)acetic acids are converted to (R)-2-hydroxy-2-phenyl acetic acids with 55-98% conversion rate and 99.9% enantiomeric excess) [Pseudomonas aeruginosa]

Xue, Y.P.; Tian, F.F.; Ruan, L.T.; Liu, Z.Q.; Zheng, Y.G.; Shen, Y.C. Concurrent obtaining of aromatic (R)-2-hydroxyacids and aromatic 2-ketoacids by asymmetric oxidation with a newly isolated Pseudomonas aeruginosa ZJB1125 (2013), J. Biotechnol., 167, 271-278.
Organisms: Pseudomonas aeruginosa, Pseudomonas aeruginosa ZJB1125
Substrates and products: (2S)-(2-chlorophenyl)(hydroxy)acetic acid + acceptor -> (2-chlorophenyl)(oxo)acetic acid + reduced acceptor [Pseudomonas aeruginosa, Pseudomonas aeruginosa ZJB1125]; (2S)-(2-fluorophenyl)(hydroxy)acetic acid + acceptor -> (2-fluorophenyl)(oxo)acetic acid + reduced acceptor [Pseudomonas aeruginosa, Pseudomonas aeruginosa ZJB1125]; (2S)-(3-chlorophenyl)(hydroxy)acetic acid + acceptor -> (3-chlorophenyl)(oxo)acetic acid + reduced acceptor [Pseudomonas aeruginosa, Pseudomonas aeruginosa ZJB1125]; (2S)-(4-bromophenyl)(hydroxy)acetic acid + acceptor -> (4-bromophenyl)(oxo)acetic acid + reduced acceptor [Pseudomonas aeruginosa, Pseudomonas aeruginosa ZJB1125]; (2S)-(4-chlorophenyl)(hydroxy)acetic acid + acceptor -> (4-chlorophenyl)(oxo)acetic acid + reduced acceptor [Pseudomonas aeruginosa]; (2S)-(4-fluorophenyl)(hydroxy)acetic acid + acceptor -> (4-fluorophenyl)(oxo)acetic acid + reduced acceptor [Pseudomonas aeruginosa]; (2S)-hydroxy(4-hydroxyphenyl)acetic acid + acceptor -> (4-hydroxyphenyl)(oxo)acetic acid + reduced acceptor [Pseudomonas aeruginosa]; (2S)-hydroxy(4-methylphenyl)acetic acid + acceptor -> (4-methylphenyl)(oxo)acetic acid + reduced acceptor [Pseudomonas aeruginosa]; (2S)-hydroxy(phenyl)acetic acid + acceptor -> oxo(phenyl)acetic acid + reduced acceptor [Pseudomonas aeruginosa]; enzyme is a stereoselective 2-hydroxyacid dehydrogenase (2-HADH) that can catalyze asymmetric oxidation of mandelic acid and 2-chloromandelic acid into corresponding 2-ketoacids and (R)-isomers with high activity and enantioselectivity, while no consecutive oxidation of 2-ketoacids is observed [Pseudomonas aeruginosa, Pseudomonas aeruginosa ZJB1125]
Cofactors: FMN [Pseudomonas aeruginosa]; does not require NAD(P)+ as cofactors to catalyze the oxidation reaction [Pseudomonas aeruginosa]
Expression: presence of 2-chloromandelic acid induces enzyme synthesis efficiently [Pseudomonas aeruginosa]
Application: synthesis (enzyme can be used for the concurrent obtaining of aromatic (R)-2-hydroxyacids and aromatic 2-ketoacids by oxidation of aromatic 2-hydroxyacids in one-step biotransformation) [Pseudomonas aeruginosa]